A compound

[Properties]
Formula: C23H24O8
Exact mass: 428.1471
Mol weight: 428.43

[Classification]
Phytochemical compounds > Phenylpropanoids > Lignans > Lignans

Name of this compound: beta-Peltatin A methyl ether
KEGG compound C10730

[Cross-references]
CAS: 23978-65-6
PubChem: 12913
KNApSAcK: C00002616
NIKKAJI: J358.301E
